MNXR173379: 1-O-trans-Cinnamoyl-beta-D-glucopyranose:alcohol O-cinnamoyltransferase

Reaction: alpha-D-glucose (MNXM1105027) + (E)-cinnamic acid methyl ester (MNXM1372118) = 1-O-(trans-cinnamoyl)-beta-D-glucose (MNXM1616) + methanol (MNXM729799)
Mass and charge balanced.
Compounds:
- alpha-D-glucose (MNXM1105027; chebi:17925), C6H12O6, charge 0, SMILES OC[C@H]1O[C@H](O)[C@H](O)[C@@H](O)[C@@H]1O
- (E)-cinnamic acid methyl ester (MNXM1372118; chebi:194138), C10H10O2, charge 0, SMILES COC(=O)/C=C/C1=CC=CC=C1
- 1-O-(trans-cinnamoyl)-beta-D-glucose (MNXM1616; chebi:16279), C15H18O7, charge 0, SMILES O=C(/C=C/C1=CC=CC=C1)O[C@@H]1O[C@H](CO)[C@@H](O)[C@H](O)[C@H]1O
- methanol (MNXM729799; chebi:17790), CH4O, charge 0, SMILES [H]OC([H])([H])[H]
EC numbers: 2.3.1.152 (alcohol O-cinnamoyltransferase)

The same reaction in each source database:
- ModelSEED rxn15461 (1-O-trans-Cinnamoyl-beta-D-glucopyranose:alcohol O-cinnamoyltransferase; R04409): Methanol + trans-Cinnamoyl beta-D-glucoside = Methyl cinnamate + alpha-D-Glucose
